A KEGG ortholog group

Functional classification:
  KEGG Orthology (KO) > Brite Hierarchies > Protein families: genetic information processing > Membrane trafficking
  KEGG Orthology (KO) > Brite Hierarchies > Protein families: signaling and cellular processes > Domain-containing proteins not elsewhere classified
  Membrane trafficking > SNARE > SNARE associated proteins > Others
  Membrane trafficking > Autophagy > Cytoplasm to vacuolar targeting (CVT) pathway > Other Cvt associated proteins
  Domain-containing proteins not elsewhere classified > Phox homology (PX) domain-containing proteins > Sorting nexins

This ortholog is sorting nexin-41/42.
KEGG ortholog K21996
Symbol: SNX41_42

Genes in model organisms:
  Saccharomyces cerevisiae (budding yeast): ATG20, SNX41
  Schizosaccharomyces pombe (fission yeast): snx41

Cross-references:
  COG: COG5391

References:
  Hettema EH et al. Retromer and the sorting nexins Snx4/41/42 mediate distinct retrieval pathways from yeast endosomes. EMBO J 22:548-57 (2003) doi:10.1093/emboj/cdg062
  Nice DC et al. Cooperative binding of the cytoplasm to vacuole targeting pathway proteins, Cvt13 and Cvt20, to phosphatidylinositol 3-phosphate at the pre-autophagosomal structure is required for selective autophagy. J Biol Chem 277:30198-207 (2002) doi:10.1074/jbc.M204736200
